FUS
Organism: Homo sapiens
Modification: sumoylation
Protein name: RNA-binding protein FUS

Substrates and sites (the sources may list a subunit or partner of the modifying enzyme):
- PA2G4: Lys93 [SIGNOR; PMID 19946338]; Lys298 [SIGNOR; PMID 19946338]